ModelSEED biochemistry: EC 5.4.1

6 reactions.

unnamed reaction (rxn48072): Diacylglycerol-Prolipoproteins <=> H+ + Lyso-Form-Lipoprotein-Cysteine. EC 5.4.1.M2; MetaCyc RXN-18673
Lysolecithin 2,3-acylmutase (rxn02391): 3-Lysolecithin <=> 2-Lysolecithin. EC 5.4.1.1; KEGG R03334
lysolecithin migratase (rxn20062): 2-Acylglycero-Phosphocholines <=> 2-Lysophosphatidylcholines. EC 5.4.1.1; MetaCyc LYSOLECITHIN-ACYLMUTASE-RXN; also called lysolecithin 2,3-acylmutase; lysolecithin acylmutase
Precorrin 8X 11,12-methylmutase (rxn03512): 2 H+ + Precorrin 8 <=> Hydrogenobyrinate. EC 5.4.1.2, 5.4.99.61; KEGG R05177; MetaCyc 5.4.1.2-RXN; BiGG PC8XM; also called hydrogenobyrinic acid-binding protein; precorrin isomerase; precorrin-8X 11,12-methylmutase; precorrin-8X methylmutase
R05814 (rxn04052): H+ + Cobalt-precorrin 8 <=> Cobyrinate. EC 5.4.1.2, 5.4.99.60; KEGG R05814; BiGG COPRECI, CPC8MM; also called precorrin-8 11,12-methylmutase; precorrin-8X methylmutase
unnamed reaction (rxn41414): 1,5-galactarolactone <=> 1,4-galactarolactone. EC 5.4.1.4; dG'0 1.6 +/- 0.2 kcal/mol (eQuilibrator); MetaCyc RXN-15901